sabeluzole
Rattus norvegicus, Comparative Toxicogenomics Database, MeSH C055163

Effects on cell and tissue processes:
- sabeluzole results in increased anoxia protection (PMID 1881199)
- sabeluzole inhibits the reaction [Vanadates results in decreased axonal transport], in Embryo, Mammalian, Hippocampus, Neurons, Cells, Cultured (PMID 1377635)
- sabeluzole results in increased axonal transport, in Embryo, Mammalian, Hippocampus, Neurons, Cells, Cultured (PMID 1377635)
- sabeluzole inhibits the reaction [Kainic Acid results in increased cell death], in Embryo, Mammalian, Hippocampus, Neurons, Cells, Cultured (PMID 1361247)
- sabeluzole inhibits the reaction [Veratridine results in increased cell death], in Embryo, Mammalian, Hippocampus, Neurons, Cells, Cultured (PMID 1361247)
- sabeluzole inhibits the reaction [Streptozocin results in decreased mating behavior] (PMID 8417201)
- sabeluzole results in increased memory (PMID 1780421, 8403029)
- sabeluzole results in increased neuron projection development, in Hippocampus, Neurons (PMID 21551650)
- sabeluzole results in increased neuron projection development, in Ganglia, Spinal, Cells, Cultured (PMID 21551650)
- sabeluzole inhibits the reaction [Streptozocin results in decreased sperm ejaculation] (PMID 8417201)
- sabeluzole inhibits the reaction [Streptozocin results in decreased testosterone secretion] (PMID 8417201)
- sabeluzole inhibits the reaction [Alcohols results in increased vasculature development], in Cerebral Cortex (PMID 2597344)
